Relations of Homo sapiens UCN in Comparative Toxicogenomics Database, through Pathway Commons

UCN is affected by 2,3,7,8-tetrachlorodibenzodioxine [PMID 29704546]; CH-223191 [PMID 29704546]; N(alpha)-methyl-L-tryptophan [PMID 31054353]; Resveratrol [PMID 23557933]; aristolochic acid A [PMID 33212167]; benzo[a]pyrene [PMID 27901495]; bis(2-ethylhexyl) phthalate [PMID 28412506]; cadmium atom [PMID 24376830]; copper(II) sulfate [PMID 19549813]; cyclosporin A [PMID 25562108]; quercetin [PMID 21632981]; sunitinib [PMID 31533062].